sucrose degradation II (sucrose synthase)

Organisms with evidence: Oryza sativa, Glycine max, Zea mays, Arabidopsis thaliana, Brassica napus, Hordeum vulgare, Oryza sativa, Pisum sativum, Ricinus communis, Solanum tuberosum, Spinacia oleracea, Zea mays
Source: PlantCyc 17.0

Reactions in order:
1. sucrose + UDP + H+ <=> UDP-α-D-glucose + β-D-fructofuranose (EC 2.4.1.13; SUCROSE-SYNTHASE-RXN)
   enzyme: sucrose synthase [Arabidopsis thaliana], encoded by SUS3 (AT4G02280); evidence: PMID 17257168, 20559653. Note: The SUS3 sucrose synthase appears to play an important role in carbohydrate metabolism during seed maturation. Analyses of a sus3 mutant revealed a deficiency in sucrose synthase activity 18 days after flowering. This is consistent with the observation that SUS3 transcript levels increase significantly during the late maturation stages of seed development [PMID 18635527, 18701523, 20559653, 17257168]. sus3 mutant plants have decreased starch levels during certain periods of embryonic development as well as decreased fatty acid concentrations. Many other metabolic perturbations were also observed in sus3 mutants during seed maturation.
   enzyme: sucrose synthase [Arabidopsis thaliana], encoded by SUS4 (AT3G43190), SUS6 (AT1G73370), SUS5 (AT5G37180); evidence: PMID 17257168
   enzyme: sucrose synthase [Oryza sativa], gene not recorded; inhibited by Cu2+, diethylpyrocarbonate, Zn2+, Fe2+, Ni2+; evidence: PMID 8220487, 10555303, 9784845. Note: Sucrose synthase catalyzes the reversible conversion of sucrose to UDP-glucose and fructose in vitro. In-vivo, it was suggested to only act in the break down of sucrose which is a initial step in starch and cell wall synthesis. Three genes have been isolated from rice which encode sucrose synthase RSuS1, RSuS2, and RSuS3. The tissue specific localization of the three gene products suggests that RSuS1 plays a role in sugar transportation to endosperm cells where the reaction catalyzed by RSuS3 provides precursors for starch synthesis. RSus2, which is ubiquitously expressed, may play a housekeeping role. Both homo- and hetero- tetrameric sucrose synthase have been found in rice.
   enzyme: sucrose synthase [Arabidopsis thaliana], encoded by SUS1 (AT5G20830); evidence: PMID 17257168, 10567234, 14367373, 8220487. Note: Sucrose synthase catalyzes the conversion of sucrose and UDP to UDP-glucose and fructose. Although the cleavage of sucrose by sucrose synthase was shown to be reversible, biochemical and physiological studies indicate that sucrose synthase acts only in the breakdown of sucrose in vivo. The SUS1 gene encoding sucrose synthase was isolated from Arabidopsis thaliana. It was shown that during anaerobiosis the increase in SUS1 mRNA levels correlated with an increase in sucrose synthase activity in the roots. At the time of this review the enzyme encoded by SUS1 has not been characterized.
   enzyme: sucrose synthase [Glycine max], encoded by G-6862; inhibited by UDP, UDP-α-D-glucose, α-D-glucopyranose, D-fructose; evidence: PMID 10525291. Note: Sucrose synthase is a homotetrameric enzyme that catalyzes the reversible UDP-dependent cleavage of sucrose into UDP-glucose and fructose. The resulting UDP-glucose and fructose are used in a variety of important metabolic pathways including glycolysis, starch biosynthesis and the synthesis of cellulose and callose. The sucrose synthase purified from the cytosolic fraction of soybean (Glycine max) was shown to perform both the cleavage and synthesis of sucrose in vitro. Optimum activity in the sucrose cleavage and synthesis directions was at pH 6 and pH 9.5, respectively. The divalent cations Ca2+, Mg2+ and Mn2+ all had a stimulatory effect on synthesis, the former two also stimulated the sucrose cleavage activity whereas the latter had an inhibitory effect. Moreover, the enzyme was shown to be very sensitive to inhibition by heavy metals.
   enzyme: sucrose synthase [Arabidopsis thaliana], encoded by SUS2 (AT5G49190); located in cytosol, plastid; evidence: PMID 17257168, 20559653, 10567234. Note: The SUS2 sucrose synthase appears to play an important role in carbohydrate metabolism during seed maturation. Although efforts to directly assay for enzyme activity failed due to problems with enzyme solubility, analyses of a sus2 mutant revealed a deficiency in sucrose synthase activity 12 and 15 days after flowering. There are some reports that SUS2 transcript levels are increased in leaves specifically by O(2) deficiency whereas other reports indicate that SUS2 is expressed only in seeds. Further exploration of the expression pattern during seed development indicated that SUS2 transcript and protein levels peak about 15 days after flowering, consistent with the loss of sucrose synthase activity in the sus2 mutant during this time period [PMID 18635527, 18701523, 20559653]. sus2 mutant plants have decreased starch levels during certain periods of embryonic development as well as decreased fatty acid concentrations, but they also have elevated total protein levels from 12 to 15 days after flowering. Many other metabolic perturbations were also discerned during this period of seed maturation.
2. UDP-α-D-glucose + pyrophosphate <=> α-D-glucopyranose 1-phosphate + UTP + H+ (EC 2.7.7.64, 2.7.7.9; GLUC1PURIDYLTRANS-RXN)
   enzyme: UDP-glucose pyrophosphorylase [Cucumis melo], gene not recorded. Note: Rapid galactose metabolism is required in the final stages of maturation of muskmelon (Cucumis melo L.) fruits. The free galactose liberated from the degradation of raffinose family oligosaccharides is first phosphorylated to galactose-1-phosphate. This compound is then converted to UDP-galactose by UDP-galactose pyrophosphorylase in the presence of UTP. The enzyme purified from Cucumis melo (fraction III) was also shown to have UDP-glucose pyrophosphorylase activity (incidentally, another fraction (fraction I) of the same preparation was shown to have UDP-glucose pyrophosphorylase activity but not UDP-galactose pyrophosphorylase activity).
   enzyme: UDP-glucose pyrophosphorylase [Arabidopsis thaliana], encoded by AT3G03250; evidence: PMID 11525517. Note: The expression of UDP-glucose pyrophosphorylase gene in Arabidopsis is upregulated by Pi-deficiency conditions.
   enzyme: UTP:glucose-1-phosphate uridylyltransferase [Arabidopsis thaliana], encoded by AT5G52560; evidence: PMID 16757173, 19509290. Note: USP is a UDP-sugar pyrophosphorylase with a broad substrate specificity [PMID 16757173, 17341835]. Therefore it is likely to participate in several related nucleotide sugar salvage pathways. It may also contribute to the de novo biosynthesis of UDP-GlcA via the UDP-α-D-glucuronate biosynthesis (from myo-inositol) pathway. In one study, it was shown to have a preference for α-D-glucuronate 1-phosphate in the forward direction and UDP-α-D-glucuronate in the reverse direction in vitro. The enzyme also had a strict preference for UTP as a nucleotide donor and required Mn2+ or Mg2+ but did not function with Ca2+. There is some disagreement about whether the enzyme acts on β-L-arabinose 1-phosphate and α-D-xylose 1-phosphate at physiologically relevant levels [PMID 16757173, 17341835]. There was also no direct characterization of the ability of USP to act on α-D-galacturonate 1-phosphate (GalA-1-P), however, if purified recombinant USP is added to a reaction mixture containing the products of GalAK, including GalA-1-P, then UDP-α-D-galacturonate is formed. Expression analysis indicates that USP transcripts are present in Arabidopsis seedlings, rosettes, and inflorescences and UDP-glucuronate pyrophosphorylase activity can also be detected in these organs and tissues although it cannot be conclusively attributed to USP.
   enzyme: glucose-1-phosphate uridylyltransferase [Arabidopsis thaliana], encoded by AT2G35020; evidence: PMID 20557289. Note: UDP-N-acetylglucosamine (UDP-GlcNAc) is an essential precursor for glycoprotein and glycolipid biosynthesis in plants and it can also serve as a regulatory modification on signaling proteins. This enzyme, GlcNAc1pUT2, is capable of synthesizing UDP-N-acetyl-α-D-glucosamine (UDP-GlcNAc) from UTP and N-acetyl-α-D-glucosamine 1-phosphate in vitro. It can also catalyze the reverse reaction using UDP-GlcNAc and the less common 4-epimer, UDP-N-acetyl-D-galactosamine (UDP-GalNAc). In addition, unlike the related protein GlcNAc1pUT1, this enzyme can also act on α-D-glucopyranose 1-phosphate.
   enzyme: UDP-D-glucose pyrophosphorylase [Pisum sativum], encoded by USP; activated by Mn2+, Mg2+; inhibited by pyrophosphate; evidence: PMID 15326166. Note: The Pisum sativum USP gene was shown to encode a UDP-sugar pyrophosphorylase (UTP:monosaccharide 1-phosphate uridylyltransferase). The enzyme appears to have a preference for galactose 1-phosphate and glucose 1-phosphate as substrates, but is also able to utilize several monosaccharides 1-phosphate including glucuronate 1-phosphate, arabinose 1-phosphate or xylose 1-phosphate. Comparatively, N-acetylglucosamine 1-phosphate is a poor substrate while mannose 1-phosphate and L-fucose 1-phosphate do not serve as substrates. The reaction is reversible and has an absolute requirement for divalent cations such as Mg2+ and Mn2+ for activity.
   enzyme: UDP-galactose/glucose pyrophosphorylase [Cucumis melo], encoded by UGGPase. Note: A cDNA clone was isolated from fruits of melon. The cDNA was recombinantly expressed in E.coli, purified and characterized. The cDNA encodes a gene UGGPase. Gene expression studies shows the enzyme to be activie in young fruits tissues. This enzyme can utilize both Glc-1-P and Gal-1-P as substrate to synthesize the respective nucleotide sugars.
3. α-D-glucopyranose 1-phosphate <=> D-glucopyranose 6-phosphate (EC 5.4.2.2; PHOSPHOGLUCMUT-RXN)
   enzyme: α-phosphoglucomutase [Solanum tuberosum], gene not recorded; located in plastid; evidence: PMID 10929100. Note: Both cytosolic and plastidic isoforms of phosphoglucomutase are detected in the potato tuber. The cytosolic isoform accounts for about 55% of the total phosphoglucomutase activity, and the plastidic isoform accounts for the remaining 45%. Antisense blocking of the plastidic isoform caused significant reduction of tuber starch accumulation. It indicates that the plastidic phosphoglucomutase is important for amyloplast starch biosynthesis and that glucose-6-phosphate is its major precursor.
   enzyme: phosphoglucomutase [Arabidopsis thaliana], encoded by PGM (AT5G51820)
4. α-D-glucose 6-phosphate <=> β-D-fructofuranose 6-phosphate (EC 5.3.1.9; PGLUCISOM-RXN)
   enzyme: glucose-6-phosphate isomerase [Spinacia oleracea], encoded by GPIS; evidence: PMID 9651529. Note: Higher plants have two isoforms of glucose-6-phosphate isomerase, a cytosolic enzyme and a chloroplast enzyme. Both have been purified from spinach. The protein sequences were used to clone the corresponding cDNAs.
   enzyme: phosphoglucose isomerase [Arabidopsis thaliana], encoded by PGI1 (AT4G24620); evidence: PMID 10806248. Note: An Arabidopsis mutant (pgi1-1) with a missense mutation of the PGI1 gene has a reduced plastidic phosphoglucose isomerase (PGI) activity representing only 6.5% of that of the wild-type. The mutant is deficient in starch synthesis.
   enzyme: phosphoglucose isomerase [Musa acuminata], gene not recorded; evidence: PMID 11758906. Note: A protein with phosphoglucose isomerase activity was partially purified from the pulp of peeled banana Musa acuminata fruits. In fact, the purification procedure revealed two pools with the same activity. Those pools were named Pool Sephacryl 1 (PGI1) and Pool Sephacryl 2 (PGI2), and represent protein fraction of higher and lower ionic strength, respectively. PGI1 has an pI value of 5.15. The activities of both pools are relatively similar (in the 700-900 μmol glucose 6-phosphate.h^-1 range) but differ in terms of heat-resistance, with PGI1 being most heat-resistant (70% of original activity remains after 10 min at 56°C).
   enzyme: phosphoglucose isomerase [Musa acuminata], gene not recorded; evidence: PMID 11758906. Note: A protein with phosphoglucose isomerase activity was partially purified from the pulp of peeled banana Musa acuminata fruits. In fact, the purification procedure revealed two pools with the same activity. Those pools were named Pool Sephacryl 1 (PGI1) and Pool Sephacryl 2 (PGI2), and represent protein fraction of higher and lower ionic strength, respectively. PGI2 has an pI value of 6.41. The activities of both pools are relatively similar (in the 700-900 μmol glucose 6-phosphate.h^-1 range) but differ in terms of heat-resistance, with PGI2 being least heat-resistant (30% of original activity remains after 10 min at 56°C).
   enzyme: phosphohexose isomerase [Triticum aestivum], gene not recorded; inhibited by Hg2+, D-gluconate 6-phosphate (competitive), Ni2+, Zn2+, D-ribose 5-phosphate (competitive), D-ribulose 5-phosphate (competitive), Sr2+, Cd2+; evidence: PMID 2341161. Note: An amyloplastic protein with phosphohexose isomerase activity was partially purified from the immature endosperm of wheat (Triticum aestivum) grains collected 26 days after anthesis. The enzyme was purified 133-fold, and its kinetic characteristics were determined. Although the enzyme showed a pH optimum around 8.6, it retained a relatively high activity upto pH 10.0. The enzyme displayed typical hyperbolical kinetics with both β-D-glucose 6-phosphate and β-D-fructofuranose 6-phosphate. pH affected the Km (F6P): whereas the Km (F6P) remained the same at pH 7.0 and 8.6, its value was much higher (390 μM) at pH 9.5. The purified enzyme was stable at 4 C for more than a month and did not lost any activity when incubated at 40 C for 15 min, but lost 50% activity at 55 C. The F6P/G6P ratio was determined as approximately 3:1, suggesting that this enzyme is involved in starch biosynthesis. A number of inhibitors were tested, out of which only D-gluconate 6-phosphate (Ki 180 μM), D-ribose 5-phosphate (Ki 140 μM) and D-ribulose 5-phosphate (Ki 130 μM) were physiologically significant. A number of pentose phosphate pathway intermediates did show inhibitory activity towards the enzyme, which was however not deemed physiologically significant.
5. β-D-fructofuranose + ATP => H+ + β-D-fructofuranose 6-phosphate + ADP (EC 2.7.1.4; FRUCTOKINASE-RXN)
   enzyme: fructokinase [Arabidopsis thaliana], encoded by AT1G50460, AT1G47840, AT3G20040, AT4G37840
   enzyme: hexokinase [Arabidopsis thaliana], encoded by HXK1 (AT4G29130); evidence: PMID 10402427, 9014361, 16376570. Note: The Arabidopsis thaliana gene HXK1 was selected for its ability to complement the phenotype of the hxk1 hxk2 yeast double mutant, which completely lacks hexokinase (HXK) activity. The gene allowed the recombinant yeast strains to grown on media supplemented with fructose. In spite of their ability to confer fructose utilization to the recombinant yeast, the enzyme encoded by this gene is unlikely to be a fructokinase as it is able to phosphorylate glucose (data not shown ). However, a later study showed that the enzyme was indeed able to catalyze the phosphorylation of both glucose and fructose, although the enzyme shows a definite preference for the former.
   enzyme: fructokinase [Nicotiana tabacum], encoded by Hxk2; evidence: PMID 15670855. Note: A cDNA was isolated from a cDNA library of Nicotiana tabacum leaves. The protein was shown to be targeted to the stroma of tobacco chloroplasts in in vitro assays. The protein is processed from a precursor size of 55 kDa to a mature size of 52 kDa. The gene, placed under control of the constitutive 35S CaMV promoter, was transformed into tobacco plants where it was shown to lead to up to sixfold increase in hexokinase activity. The enzyme activity was tested for its substrate specificity. The enzyme was shown to be able to catalyze the phosphorylation of glucose, fructose and mannose.
   enzyme: fructokinase [Hordeum vulgare], gene not recorded (protein fructokinase-II). Note: The metabolism of fructose from sucrose involves in its first step the irreversible phosphorylation of fructose by fructokinases. The purification of fructokinases from barley leaf extract led to the isolation of three isoenzymes designated fructokinase Ia and Ib and fructokinase II (FK-Ia, FK-Ib and FK-II), which were shown to allow the conversion of fructose into fructose-6-phosphate. Although these enzymes were isolated from highly purified preparations, they were not entirely homogeneous. Unlike FK-Ia and FK-Ib, the regulation of FK-II activity is not dependent upon fructose levels. At 20 mM concentration, fructose only slightly inhibits FK-II activity. This potentially indicates that the activity of FK-II might predominate when in vivo fructose concentrations are elevated. It was also shown that although FK-II could use UTP instead of ATP, it would do so with a Km 10-fold higher than that for ATP but a Vmax 5-fold lower. The enzyme activity was shown to require a monovalent cation (K+). Sucrose, glucose, fructose-1,6-biphosphate and glucose-1,6-biphosphate were shown to have no effect on the activity of FK-Ia when ATP and fructose were used as substrates.
   enzyme: fructokinase [Hordeum vulgare], gene not recorded (protein fructokinase-Ib); inhibited by D-fructose. Note: The metabolism of fructose from sucrose involves in its first step the irreversible phosphorylation of fructose by fructokinases. The purification of fructokinases from barley leaf extract led to the isolation of three isoenzymes designated fructokinase Ia and Ib and fructokinase II (FK-Ia, FK-Ib and FK-II), which were shown to allow the conversion of fructose into fructose-6-phosphate. Although these enzymes were isolated from highly purified preparations, they were not entirely homogeneous. The regulation of FK-Ib activity is highly dependent upon fructose levels. At 20 mM concentration, fructose inhibits FK-Ib activity. It was also shown that FK-Ib could use UTP instead of ATP with a Km about 10-fold that for ATP and a Vmax about 50% than that for ATP. The enzyme activity was shown to require a monovalent cation (K+). Sucrose, glucose, fructose-1,6-biphosphate and glucose-1,6-biphosphate were shown to have no effect on the activity of FK-Ib when ATP and fructose were used as substrates.
   enzyme: fructokinase [Hordeum vulgare], gene not recorded (protein fructokinase-Ia); inhibited by D-fructose. Note: The metabolism of fructose from sucrose involves in its first step the irreversible phosphorylation of fructose by fructokinases. The purification of fructokinases from barley leaf extract led to the isolation of three isoenzymes designated fructokinase Ia and Ib and fructokinase II (FK-Ia, FK-Ib and FK-II), which were shown to allow the conversion of fructose into fructose-6-phosphate. Although these enzymes were isolated from highly purified preparations, they were not entirely homogeneous. The regulation of FK-Ia activity is highly dependent upon fructose levels. At 20 mM concentration, fructose inhibits FK-Ia activity. It was also shown that although FK-Ia could use UTP instead of ATP, it would do so with a Km 5-fold higher than that for ATP but a Vmax 5-fold lower. The enzyme activity was shown to require a monovalent cation (K+). Sucrose, glucose, fructose-1,6-biphosphate and glucose-1,6-biphosphate were shown to have no effect on the activity of FK-Ia when ATP and fructose were used as substrates.
   enzyme: fructokinase [Solanum lycopersicum], gene not recorded (protein fructokinase I); inhibited by D-fructose, β-D-fructofuranose 6-phosphate (noncompetitive). Note: The metabolism of fructose from sucrose involves in its first step the irreversible phosphorylation of fructose by fructokinases. The purification of fructokinases from young tomatoes led to the isolation of two isoenzymes designated fructokinase I and II (FKI and FKII), which were shown to allow the conversion of fructose into fructose-6-phosphate. The regulation of FKI activity is highly dependent upon fructose levels. At low levels (0.05-0.2 mM) fructose acts as a non-competitive inhibitor with respect to ATP. This inhibition changed to uncompetitive when higher concentrations (0.5-10 mM) of fructose were used. These data indicated that substrate addition is ordered, with ATP being added first. Similarly, ADP acted as a non-competitive inhibitor with respect to ATP in 0.5 mM fructose and as an uncompetitive inhibitor in 3 mM fructose. Fructose-6-phosphate only acted as a weak non-competitive inhibitor with respect to fructose. This enzyme was shown to have two isoelectric points of 6.42 and 6.55.
   enzyme: fructokinase [Solanum lycopersicum], gene not recorded (protein fructokinase (recombinant)); inhibited by β-D-fructofuranose 6-phosphate (noncompetitive), D-fructose
   enzyme: fructokinase [Solanum lycopersicum], gene not recorded (protein fructokinase II); inhibited by ADP, β-D-fructofuranose 6-phosphate (noncompetitive), D-fructose. Note: The metabolism of fructose from sucrose involves in its first step the irreversible phosphorylation of fructose by fructokinases. The purification of fructokinases from young tomatoes led to the isolation of two isoenzymes designated fructokinase I and II (FKI and FKII), which were shown to allow the conversion of fructose into fructose-6-phosphate. The regulation of FKII activity is highly dependent upon fructose levels. At low levels (0.05-0.2 mM) fructose acts as a non-competitive inhibitor with respect to ATP. This inhibition changed to uncompetitive when higher concentrations (0.5-10 mM) of fructose were used. These data indicated that substrate addition is ordered, with ATP being added first. Similarly, ADP acted as a non-competitive inhibitor with respect to ATP in 0.5 mM fructose and as an uncompetitive inhibitor in 3 mM fructose. Fructose-6-phosphate only acted as a weak non-competitive inhibitor with respect to fructose. This enzyme was shown to have two isoelectric points of 6.07 and 6.55.
   follows step 1

Genes (21): SUS3, SUS4, SUS1, G-6862, SUS6, SUS5, SUS2, AT3G03250, AT5G52560, AT2G35020, USP, UGGPase, PGM, GPIS, PGI1, AT1G50460, AT1G47840, HXK1, Hxk2, AT3G20040, AT4G37840

Identifier: PWY-3801
Pathway class: Sucrose Degradation
Part of: superpathway of anaerobic sucrose degradation
Expected taxonomic range: Viridiplantae
References: PMID 16665585, 21811849, 8031116, 16593188, 11787018, 7418006, 12509333

Summary:
Oxygen deprivation is a primary stress in plants subjected to flooding. Under low oxygen tensions, plants modify several aspects of their metabolism, in particular by shifting from respiratory to fermentative energy production. Increased activity of the ethanol fermentation pathway from pyruvate allows reoxidation of NADH produced in glycolysis, thus enabling the plant to generate ATP independent of oxidative phosphorylation [PMID 11787018]. Anaerobic treatment of maize seedling was shown to drastically alter the profile of total protein synthesis. In an anaerobic environment 20 proteins, which account for more than 70% of the total translation, are selectively synthesized [PMID 7418006]. Most of the anaerobic proteins identified were found to be enzymes of glycolysis or sugar-phosphate metabolism: sucrose synthase, aldolase, pyruvate decarboxylase, enolase, glucose-6-phosphate isomerase, glyceraldehyde-3-phosphate dehydrogenase, alcohol dehydrogenase [PMID 12509333]. Under anaerobic conditions, sucrose is mobilized from several other pathways to enter glycolysis via its conversion to glucose and fructose. Whereas in an aerobic environment the end-product of glycolysis: pyruvate, is metabolized into acetyl-CoA and carbon dioxide, under anaerobic conditions, pyruvate is metabolized to form either lactate or ethanol. Evidence suggests that the reduction of pyruvate to lactate by lactate dehydrogenase is a minor pathway. Indeed, the lowering of pH concomitant to lactate accumulation is likely to switch off lactate production whilst activating pyruvate decarboxylase involved in the conversion of pyruvate to acetaldehyde, in turn metabolized to ethanol by alcohol dehydrogenase.
